A mathematical model (Homo sapiens)

Compartments: compartment_1 (size 1)

Species
- IIa: initial 0; UniProt P00734 F2
- VIII: initial 0.7; UniProt P00451 F8
- VIIIa: initial 0; UniProt P00451 F8
- APC_PS: initial 0; UniProt P04070 PROC; UniProt P07225 PROS1
- IX: initial 89.6; UniProt P00740 F9
- IXa: initial 0; UniProt P00740 F9
- XIa: initial 0; UniProt P03951 F11
- XI: initial 30.6; UniProt P03951 F11
- XIIa: initial 0; UniProt P00748 F12
- VII: initial 10; UniProt P08709 F7
- VIIa: initial 0; UniProt P08709 F7
- X: initial 174.3; UniProt P00742 F10
- Xa: initial 0; UniProt P00742 F10
- IXa_VIIIa: initial 0; UniProt P00451 F8; UniProt P00740 F9
- V: initial 26.7; UniProt P12259 F5
- Va: initial 0; UniProt P12259 F5
- II: initial 1394.4; UniProt P00734 F2
- F: initial 0; UniProt P02671 FGA; UniProt P02675 FGB; UniProt P02679 FGG
- Fg: initial 8945.5; UniProt P02679 FGG; UniProt P02671 FGA; UniProt P02675 FGB
- DP: initial 0; fixed
- P: initial 0; UniProt P00747 PLG
- XF: initial 0; UniProt P02675 FGB; UniProt P02679 FGG; UniProt P02671 FGA
- XIII: initial 70.3; UniProt P05160 F13B; UniProt P00488 F13A1
- Pg: initial 2154.3; UniProt P00747 PLG
- APC: initial 0; UniProt P04070 PROC
- IIa_Tmod: initial 0; UniProt P07204 THBD; UniProt P00734 F2
- PC: initial 60; UniProt P04070 PROC
- Tmod: initial 50; UniProt P07204 THBD
- TF: initial 0; UniProt P13726 F3
- VIIa_TF: initial 0; UniProt P13726 F3; UniProt P08709 F7
- VII_TF: initial 0; UniProt P08709 F7; UniProt P13726 F3
- Xa_TFPI: initial 0; UniProt P00742 F10; UniProt P10646 TFPI
- TFPI: initial 2.5; UniProt P10646 TFPI
- PS: initial 300; UniProt P07225 PROS1
- VKH2: initial 0.1; CHEBI:28384
- Va_Xa: initial 0; UniProt P12259 F5; UniProt P00742 F10
- CA: initial 0
- XII: initial 375; UniProt P00748 F12
- K: initial 0; UniProt P03952 KLKB1
- ATIII_Heparin: initial 0; CHEBI:28304; UniProt P01008 SERPINC1
- Xa_ATIII_Heparin: initial 0; CHEBI:28304; UniProt P00742 F10; UniProt P01008 SERPINC1
- VK: initial 1; CHEBI:28384
- C_warf: initial 0; fixed; CHEBI:10033
- VKO: initial 0.1; CHEBI:28384
- Pk: initial 450; UniProt P03952 KLKB1
- FDP: initial 0; UniProt P02671 FGA; UniProt P02675 FGB; UniProt P02679 FGG
- D: initial 0
- TAT: initial 0; UniProt P00734 F2; UniProt P01008 SERPINC1
- VIIa_TF_Xa_TFPI: initial 0; UniProt P08709 F7; UniProt P13726 F3; UniProt P00742 F10; UniProt P10646 TFPI
- XIIIa: initial 0; UniProt P00488 F13A1
- IIa_ATIII_Heparin: initial 0; UniProt P00734 F2; UniProt P01008 SERPINC1; CHEBI:28304
- IXa_ATIII_Heparin: initial 0; UniProt P00740 F9; CHEBI:28304; UniProt P01008 SERPINC1
- A_warf: initial 0; fixed; CHEBI:10033
- VK_p: initial 115.475; CHEBI:28384
- A_riva: initial 1; fixed
- C_riva: initial 0; fixed

Reactions
1. r1: VIII => VIIIa
   modifier: IIa (raises the rate)
   rate = compartment_1 * Hyperbolic_rate_law_1(IIa, VIII, k, v)
   with k = 1e-06, v = 50000
2. r2: VIIIa => (nothing)
   modifier: APC_PS (raises the rate)
   rate = compartment_1 * Hyperbolic_rate_law_2(APC_PS, VIIIa, k, v)
   with k = 1, v = 50
3. r3: IX => IXa
   modifier: XIa (raises the rate)
   rate = compartment_1 * Hyperbolic_rate_law_3(IX, XIa, k, v)
   with k = 10, v = 7
4. r4: XI => XIa
   modifier: XIIa (raises the rate)
   rate = compartment_1 * Hyperbolic_rate_law_4(XI, XIIa, k, v)
   with k = 1, v = 7
5. r5: XI => XIa
   modifier: IIa (raises the rate)
   rate = compartment_1 * Hyperbolic_rate_law_5(IIa, XI, k, v)
   with k = 10, v = 10
6. r6: VII => VIIa
   modifier: IIa (raises the rate)
   rate = compartment_1 * Hyperbolic_rate_law_6(IIa, VII, k, v)
   with k = 10, v = 0.1
7. r7: X => Xa
   modifier: IXa (raises the rate)
   rate = compartment_1 * Hyperbolic_rate_law_7(IXa, X, k, v)
   with k = 10, v = 0.02
8. r8: X => Xa
   modifier: IXa_VIIIa (raises the rate)
   rate = compartment_1 * Hyperbolic_rate_law_8(IXa_VIIIa, X, k, v)
   with k = 0.1, v = 2
9. r9: X => Xa
   modifier: VIIa (raises the rate)
   rate = compartment_1 * Hyperbolic_rate_law_9(VIIa, X, k, v)
   with k = 10, v = 1e-09
10. r10: V => Va
   modifier: IIa (raises the rate)
   rate = compartment_1 * Hyperbolic_rate_law_10(IIa, V, k, v)
   with k = 10, v = 50000
11. r11: Va => (nothing)
   modifier: APC_PS (raises the rate)
   rate = compartment_1 * Hyperbolic_rate_law_11(APC_PS, Va, k, v)
   with k = 1, v = 50
12. r12: II => IIa
   modifier: Va_Xa (raises the rate)
   rate = compartment_1 * Hyperbolic_rate_law_12(II, Va_Xa, k, v)
   with k = 10, v = 100
13. r13: II => IIa
   modifier: Xa (raises the rate)
   rate = compartment_1 * Hyperbolic_rate_law_13(II, Xa, k, v)
   with k = 500, v = 9
14. r14: Fg => F
   modifier: IIa (raises the rate)
   rate = compartment_1 * Hyperbolic_rate_law_14(Fg, IIa, k, v)
   with k = 0.5, v = 20000
15. r15: Fg => FDP
   modifier: P (raises the rate)
   rate = compartment_1 * Hyperbolic_rate_law_15(Fg, P, k, v)
   with k = 500, v = 500
16. r16: F => XF
   modifier: XIIIa (raises the rate)
   rate = compartment_1 * Hyperbolic_rate_law_16(F, XIIIa, k, v)
   with k = 10, v = 7
17. r17: F => FDP
   modifier: P (raises the rate)
   rate = compartment_1 * Hyperbolic_rate_law_17(F, P, k, v)
   with k = 10, v = 7
18. r18: XF => D
   modifier: P (raises the rate)
   rate = compartment_1 * Hyperbolic_rate_law_18(P, XF, k, v)
   with k = 100, v = 7
19. r19: XF => D
   modifier: APC_PS (raises the rate)
   rate = compartment_1 * Hyperbolic_rate_law_19(APC_PS, XF, k, v)
   with k = 1, v = 1
20. r20: XIII => XIIIa
   modifier: IIa (raises the rate)
   rate = compartment_1 * Hyperbolic_rate_law_20(IIa, XIII, k, v)
   with k = 1, v = 7
21. r21: Pg => P
   modifier: IIa (raises the rate)
   rate = compartment_1 * Hyperbolic_rate_law_21(IIa, Pg, k, v)
   with k = 5000, v = 7
22. r22: Pg => P
   modifier: F (raises the rate)
   rate = compartment_1 * Hyperbolic_rate_law_22(F, Pg, k, v)
   with k = 10000, v = 5
23. r23: Pg => P
   modifier: APC_PS (raises the rate)
   rate = compartment_1 * Hyperbolic_rate_law_23(APC_PS, Pg, k, v)
   with k = 1, v = 2
24. r24: PC => APC
   modifier: IIa_Tmod (raises the rate)
   rate = compartment_1 * Hyperbolic_rate_law_24(IIa_Tmod, PC, k, v)
   with k = 1, v = 7
25. r25: Va_Xa => (nothing)
   modifier: APC_PS (raises the rate)
   rate = compartment_1 * Hyperbolic_rate_law_25(APC_PS, Va_Xa, k, v)
   with k = 1, v = 2
26. r26: IXa + VIIIa => IXa_VIIIa
   rate = compartment_1 * Irreversible_association_1(IXa, VIIIa, c)
   with c = 0.01
27. r27: Va + Xa => Va_Xa
   modifier: C_riva
   rate = compartment_1 * Modification_for_r27(Va, Xa, c, Imax_riva, C_riva, IC50_riva)
   with c = 0.5, Imax_riva = 200, IC50_riva = 2.1
28. r28: IIa + Tmod => IIa_Tmod
   rate = compartment_1 * Irreversible_association_3(IIa, Tmod, c)
   with c = 0.5
29. r29: VIIa + TF => VIIa_TF
   rate = compartment_1 * Irreversible_association_4(TF, VIIa, c)
   with c = 0.5
30. r30: VII + TF => VII_TF
   rate = compartment_1 * Irreversible_association_5(TF, VII, c)
   with c = 0.1
31. r31: VIIa_TF + Xa_TFPI => VIIa_TF_Xa_TFPI
   rate = compartment_1 * Irreversible_association_6(VIIa_TF, Xa_TFPI, c)
   with c = 0.5
32. r32: Xa + TFPI => Xa_TFPI
   modifier: C_riva (lowers the rate)
   rate = compartment_1 * Modification_for_r32(Xa, TFPI, c, Imax_riva, C_riva, IC50_riva)
   with c = 0.5, Imax_riva = 1, IC50_riva = 0.4
33. r33: VII_TF => VIIa_TF
   modifier: Xa (raises the rate)
   rate = compartment_1 * Hyperbolic_rate_law_26(VII_TF, Xa, k, v)
   with k = 1, v = 70
34. r34: X => Xa
   modifier: VIIa_TF (raises the rate)
   rate = compartment_1 * Hyperbolic_rate_law_27(VIIa_TF, X, k, v)
   with k = 200, v = 900
35. r35: IX => IXa
   modifier: VIIa_TF (raises the rate)
   rate = compartment_1 * Hyperbolic_rate_law_28(IX, VIIa_TF, k, v)
   with k = 1, v = 70
36. r36: VII_TF => VIIa_TF
   modifier: TF (raises the rate)
   rate = compartment_1 * Hyperbolic_rate_law_29(TF, VII_TF, k, v)
   with k = 1, v = 1000
37. r37: APC + PS => APC_PS
   rate = compartment_1 * Irreversible_association_8(APC, PS, c)
   with c = 0.5
38. r38: VII => VIIa
   modifier: Xa (raises the rate)
   rate = compartment_1 * Hyperbolic_rate_law_30(VII, Xa, k, v)
   with k = 10, v = 1
39. r39: VII => VIIa
   modifier: VIIa_TF (raises the rate)
   rate = compartment_1 * Hyperbolic_rate_law_31(VII, VIIa_TF, k, v)
   with k = 10, v = 1
40. r40: VII => VIIa
   modifier: IXa (raises the rate)
   rate = compartment_1 * Hyperbolic_rate_law_32(IXa, VII, k, v)
   with k = 10, v = 0.2
41. r41: XII => XIIa
   modifier: CA (raises the rate)
   rate = compartment_1 * Hyperbolic_rate_law_33(CA, XII, k, v)
   with k = 1, v = 7
42. r42: XII => XIIa
   modifier: K (raises the rate)
   rate = compartment_1 * Hyperbolic_rate_law_34(K, XII, k, v)
   with k = 1, v = 70
43. r43: Pk => K
   modifier: XIIa (raises the rate)
   rate = compartment_1 * Hyperbolic_rate_law_35(Pk, XIIa, k, v)
   with k = 1, v = 7
44. r44: IIa + ATIII_Heparin => IIa_ATIII_Heparin
   rate = compartment_1 * Irreversible_association_9(ATIII_Heparin, IIa, c44)
45. r45: Xa + ATIII_Heparin => Xa_ATIII_Heparin
   rate = compartment_1 * Irreversible_association_10(ATIII_Heparin, Xa, c45)
46. r46: IXa + ATIII_Heparin => IXa_ATIII_Heparin
   rate = compartment_1 * Irreversible_association_11(ATIII_Heparin, IXa, c46)
47. r47: VK => VKH2
   modifier: C_warf (lowers the rate)
   rate = compartment_1 * Warfarin_inhibited_first_order_kinetics_1(C_warf, IC50, I_max, VK, d_VK2)
48. r48: VKO => VK
   modifier: C_warf (lowers the rate)
   rate = compartment_1 * Warfarin_inhibited_first_order_kinetics_2(C_warf, IC50, I_max, VKO, d_VKO)
49. pII_VKH2: (nothing) => II
   modifier: VKH2 (raises the rate)
   rate = compartment_1 * VKH2_mediated_factor_production_1(II0, VKH2, VKH20, d_II)
50. pVII_VKH2: (nothing) => VII
   modifier: VKH2 (raises the rate)
   rate = compartment_1 * VKH2_mediated_factor_production_2(VII0, VKH2, VKH20, d_VII)
51. pIX_VKH2: (nothing) => IX
   modifier: VKH2 (raises the rate)
   rate = compartment_1 * VKH2_mediated_factor_production_3(IX0, VKH2, VKH20, d_IX)
52. pX_VKH2: (nothing) => X
   modifier: VKH2 (raises the rate)
   rate = compartment_1 * VKH2_mediated_factor_production_4(VKH2, VKH20, X0, d_X)
53. pPC_VKH2: (nothing) => PC
   modifier: VKH2 (raises the rate)
   rate = compartment_1 * VKH2_mediated_factor_production_5(PC0, VKH2, VKH20, d_PC)
54. pPS_VKH2: (nothing) => PS
   modifier: VKH2 (raises the rate)
   rate = compartment_1 * VKH2_mediated_factor_production_6(PS0, VKH2, VKH20, d_PS)
55. dFg: Fg => FDP
   rate = compartment_1 * d_Fg * Fg
56. dF: F => FDP
   rate = compartment_1 * k1 * F
   with k1 = 0.05
57. dXF: XF => D
   rate = compartment_1 * k1 * XF
   with k1 = 0.05
58. dII: II => (nothing)
   rate = compartment_1 * d_II * II
59. dIIa: IIa => TAT
   rate = compartment_1 * k1 * IIa
   with k1 = 67.4
60. dTF: TF => (nothing)
   rate = compartment_1 * k1 * TF
   with k1 = 0.05
61. dV: V => (nothing)
   rate = compartment_1 * d_V * V
62. dVa: Va => (nothing)
   rate = compartment_1 * k1 * Va
   with k1 = 20
63. dVII: VII => (nothing)
   rate = compartment_1 * d_VII * VII
64. dVIIa: VIIa => (nothing)
   rate = compartment_1 * k1 * VIIa
   with k1 = 20
65. dVIII: VIII => (nothing)
   rate = compartment_1 * d_VIII * VIII
66. dVIIIa: VIIIa => (nothing)
   rate = compartment_1 * k1 * VIIIa
   with k1 = 20
67. dX: X => (nothing)
   rate = compartment_1 * d_X * X
68. dXa: Xa => (nothing)
   rate = compartment_1 * k1 * Xa
   with k1 = 20
69. dIX: IX => (nothing)
   rate = compartment_1 * d_IX * IX
70. dIXa: IXa => (nothing)
   rate = compartment_1 * k1 * IXa
   with k1 = 20
71. dXII: XII => (nothing)
   rate = compartment_1 * d_XII * XII
72. dXIIa: XIIa => (nothing)
   rate = compartment_1 * k1 * XIIa
   with k1 = 20
73. dXIII: XIII => (nothing)
   rate = compartment_1 * d_XIII * XIII
74. dXIIIa: XIIIa => (nothing)
   rate = compartment_1 * k1 * XIIIa
   with k1 = 0.69
75. dPk: Pk => (nothing)
   rate = compartment_1 * d_Pk * Pk
76. dK: K => (nothing)
   rate = compartment_1 * k1 * K
   with k1 = 20
77. dPg: Pg => (nothing)
   rate = compartment_1 * d_Pg * Pg
78. dP: P => (nothing)
   rate = compartment_1 * k1 * P
   with k1 = 20
79. dPC: PC => (nothing)
   rate = compartment_1 * d_PC * PC
80. dAPC: APC => (nothing)
   rate = compartment_1 * k1 * APC
   with k1 = 20.4
81. dPS: PS => (nothing)
   rate = compartment_1 * d_PS * PS
82. dFDP: FDP => (nothing)
   rate = compartment_1 * k1 * FDP
   with k1 = 3.5
83. dD: D => (nothing)
   rate = compartment_1 * k1 * D
   with k1 = 0.1
84. dTFPI: TFPI => (nothing)
   rate = compartment_1 * d_TFPI * TFPI
85. dVIIa_TF: VIIa_TF => (nothing)
   rate = compartment_1 * k1 * VIIa_TF
   with k1 = 20
86. dVII_TF: VII_TF => (nothing)
   rate = compartment_1 * k1 * VII_TF
   with k1 = 0.7
87. dAPC_PS: APC_PS => (nothing)
   rate = compartment_1 * k1 * APC_PS
   with k1 = 20
88. dVa_Xa: Va_Xa => (nothing)
   rate = compartment_1 * k1 * Va_Xa
   with k1 = 20
89. dIXa_VIIIa: IXa_VIIIa => (nothing)
   rate = compartment_1 * k1 * IXa_VIIIa
   with k1 = 20
90. dTmod: Tmod => (nothing)
   rate = compartment_1 * d_Tmod * Tmod
91. dIIa_Tmod: IIa_Tmod => (nothing)
   rate = compartment_1 * k1 * IIa_Tmod
   with k1 = 20
92. dXa_TFPI: Xa_TFPI => (nothing)
   rate = compartment_1 * k1 * Xa_TFPI
   with k1 = 20
93. dVIIa_TF_Xa_TFPI: VIIa_TF_Xa_TFPI => (nothing)
   rate = compartment_1 * k1 * VIIa_TF_Xa_TFPI
   with k1 = 20
94. dTAT: TAT => (nothing)
   rate = compartment_1 * k1 * TAT
   with k1 = 0.2
95. dCA: CA => (nothing)
   rate = compartment_1 * k1 * CA
   with k1 = 0.05
96. dXIa: XIa => (nothing)
   rate = compartment_1 * k1 * XIa
   with k1 = 20
97. dVKH2: VKH2 => VKO
   rate = compartment_1 * d_VKH2 * VKH2
98. VK_transport: VK <=> VK_p
   rate = compartment_1 * (vitaminK_k12 * VK - vitaminK_k21_Vc * VK_p)
99. eHeparin: ATIII_Heparin => (nothing)
   rate = compartment_1 * heparin_ke * ATIII_Heparin
100. eHeparinXa: Xa_ATIII_Heparin => (nothing)
   rate = compartment_1 * heparin_ke * Xa_ATIII_Heparin
101. eHeparinIXa: IXa_ATIII_Heparin => (nothing)
   rate = compartment_1 * heparin_ke * IXa_ATIII_Heparin
102. eHeparinIIa: IIa_ATIII_Heparin => (nothing)
   rate = compartment_1 * heparin_ke * IIa_ATIII_Heparin
103. dXI: XI => (nothing)
   rate = compartment_1 * k1 * XI
   with k1 = 0.1
104. pXII: (nothing) => XII
   rate = compartment_1 * Factor_production_1(XII0, d_XII)
105. pVIII: (nothing) => VIII
   rate = compartment_1 * Factor_production_2(VIII0, d_VIII)
106. pXI: (nothing) => XI
   rate = compartment_1 * Factor_production_3(XI0, d_XI)
107. pV: (nothing) => V
   rate = compartment_1 * Factor_production_4(V0, d_V)
108. pFg: (nothing) => Fg
   rate = compartment_1 * Factor_production_5(Fg0, d_Fg)
109. pXIII: (nothing) => XIII
   rate = compartment_1 * Factor_production_6(XIII0, d_XIII)
110. pPg: (nothing) => Pg
   rate = compartment_1 * Factor_production_7(Pg0, d_Pg)
111. pTmod: (nothing) => Tmod
   rate = compartment_1 * Factor_production_8(Tmod0, d_Tmod)
112. pTFPI: (nothing) => TFPI
   rate = compartment_1 * Factor_production_9(TFPI0, d_TFPI)
113. pPk: (nothing) => Pk
   rate = compartment_1 * Factor_production_10(Pk0, d_Pk)
114. pVK: (nothing) => VK
   rate = compartment_1 * Factor_production_11(VK0, d_VK)
115. dVK: VK => (nothing)
   rate = compartment_1 * d_VK * VK
116. pHeparin: (nothing) => ATIII_Heparin
   rate = compartment_1 * Constant_flux__irreversible(heparin_infusion)

Rules and equations
- DP = FDP + D
- __Protein_C = 100 * PC / Metabolite_26
- __Protein_S = 100 * PS / Metabolite_33
- d(C_warf)/dt = warfarin_ka * A_warf / warfarin_Vd - warfarin_ke * C_warf
- d(A_warf)/dt = (-warfarin_ka) * A_warf
- d(A_riva)/dt = (-ka_riva) * A_riva
- d(C_riva)/dt = ka_riva * A_riva / riva_VD - ke_riva * C_riva

Functions
- Constant_flux__irreversible(v) = v
- Hyperbolic_rate_law_1(IIa, VIII, k, v) = v * VIII * IIa / (k + IIa)
- Hyperbolic_rate_law_2(APC_PS, VIIIa, k, v) = v * VIIIa * APC_PS / (k + APC_PS)
- Hyperbolic_rate_law_3(IX, XIa, k, v) = v * IX * XIa / (k + XIa)
- Hyperbolic_rate_law_4(XI, XIIa, k, v) = v * XI * XIIa / (k + XIIa)
- Hyperbolic_rate_law_5(IIa, XI, k, v) = v * XI * IIa / (k + IIa)
- Hyperbolic_rate_law_6(IIa, VII, k, v) = v * VII * IIa / (k + IIa)
- Hyperbolic_rate_law_7(IXa, X, k, v) = v * X * IXa / (k + IXa)
- Hyperbolic_rate_law_8(IXa_VIIIa, X, k, v) = v * X * IXa_VIIIa / (k + IXa_VIIIa)
- Hyperbolic_rate_law_9(VIIa, X, k, v) = v * X * VIIa / (k + VIIa)
- Hyperbolic_rate_law_10(IIa, V, k, v) = v * V * IIa / (k + IIa)
- Hyperbolic_rate_law_11(APC_PS, Va, k, v) = v * Va * APC_PS / (k + APC_PS)
- Hyperbolic_rate_law_12(II, Va_Xa, k, v) = v * II * Va_Xa / (k + Va_Xa)
- Hyperbolic_rate_law_13(II, Xa, k, v) = v * II * Xa / (k + Xa)
- Hyperbolic_rate_law_14(Fg, IIa, k, v) = v * Fg * IIa / (k + IIa)
- Hyperbolic_rate_law_15(Fg, P, k, v) = v * Fg * P / (k + P)
- Hyperbolic_rate_law_16(F, XIIIa, k, v) = v * F * XIIIa / (k + XIIIa)
- Hyperbolic_rate_law_17(F, P, k, v) = v * F * P / (k + P)
- Hyperbolic_rate_law_18(P, XF, k, v) = v * XF * P / (k + P)
- Hyperbolic_rate_law_19(APC_PS, XF, k, v) = v * XF * APC_PS / (k + APC_PS)
- Hyperbolic_rate_law_20(IIa, XIII, k, v) = v * XIII * IIa / (k + IIa)
- Hyperbolic_rate_law_21(IIa, Pg, k, v) = v * Pg * IIa / (k + IIa)
- Hyperbolic_rate_law_22(F, Pg, k, v) = v * Pg * F / (k + F)
- Hyperbolic_rate_law_23(APC_PS, Pg, k, v) = v * Pg * APC_PS / (k + APC_PS)
- Hyperbolic_rate_law_24(IIa_Tmod, PC, k, v) = v * PC * IIa_Tmod / (k + IIa_Tmod)
- Hyperbolic_rate_law_25(APC_PS, Va_Xa, k, v) = v * Va_Xa * APC_PS / (k + APC_PS)
- Irreversible_association_1(IXa, VIIIa, c) = IXa * VIIIa / c
- Irreversible_association_3(IIa, Tmod, c) = IIa * Tmod / c
- Irreversible_association_4(TF, VIIa, c) = VIIa * TF / c
- Irreversible_association_5(TF, VII, c) = VII * TF / c
- Irreversible_association_6(VIIa_TF, Xa_TFPI, c) = VIIa_TF * Xa_TFPI / c
- Hyperbolic_rate_law_26(VII_TF, Xa, k, v) = v * VII_TF * Xa / (k + Xa)
- Hyperbolic_rate_law_27(VIIa_TF, X, k, v) = v * X * VIIa_TF / (k + VIIa_TF)
- Hyperbolic_rate_law_28(IX, VIIa_TF, k, v) = v * IX * VIIa_TF / (k + VIIa_TF)
- Hyperbolic_rate_law_29(TF, VII_TF, k, v) = v * VII_TF * TF / (k + TF)
- Irreversible_association_8(APC, PS, c) = APC * PS / c
- Hyperbolic_rate_law_30(VII, Xa, k, v) = v * VII * Xa / (k + Xa)
- Hyperbolic_rate_law_31(VII, VIIa_TF, k, v) = v * VII * VIIa_TF / (k + VIIa_TF)
- Hyperbolic_rate_law_32(IXa, VII, k, v) = v * VII * IXa / (k + IXa)
- Hyperbolic_rate_law_33(CA, XII, k, v) = v * XII * CA / (k + CA)
- Hyperbolic_rate_law_34(K, XII, k, v) = v * XII * K / (k + K)
- Hyperbolic_rate_law_35(Pk, XIIa, k, v) = v * Pk * XIIa / (k + XIIa)
- Irreversible_association_9(ATIII_Heparin, IIa, c44) = IIa * ATIII_Heparin / c44
- Irreversible_association_10(ATIII_Heparin, Xa, c45) = Xa * ATIII_Heparin / c45
- Irreversible_association_11(ATIII_Heparin, IXa, c46) = IXa * ATIII_Heparin / c46
- Warfarin_inhibited_first_order_kinetics_1(C_warf, IC50, I_max, VK, d_VK2) = d_VK2 * VK * (1 - I_max * C_warf / (IC50 + C_warf))
- Warfarin_inhibited_first_order_kinetics_2(C_warf, IC50, I_max, VKO, d_VKO) = d_VKO * VKO * (1 - I_max * C_warf / (IC50 + C_warf))
- VKH2_mediated_factor_production_1(II0, VKH2, VKH20, d_II) = d_II * II0 * VKH2 / VKH20
- VKH2_mediated_factor_production_2(VII0, VKH2, VKH20, d_VII) = d_VII * VII0 * VKH2 / VKH20
- VKH2_mediated_factor_production_3(IX0, VKH2, VKH20, d_IX) = d_IX * IX0 * VKH2 / VKH20
- VKH2_mediated_factor_production_4(VKH2, VKH20, X0, d_X) = d_X * X0 * VKH2 / VKH20
- VKH2_mediated_factor_production_5(PC0, VKH2, VKH20, d_PC) = d_PC * PC0 * VKH2 / VKH20
- VKH2_mediated_factor_production_6(PS0, VKH2, VKH20, d_PS) = d_PS * PS0 * VKH2 / VKH20
- Factor_production_1(XII0, d_XII) = XII0 * d_XII
- Factor_production_2(VIII0, d_VIII) = VIII0 * d_VIII
- Factor_production_3(XI0, d_XI) = XI0 * d_XI
- Factor_production_4(V0, d_V) = V0 * d_V
- Factor_production_5(Fg0, d_Fg) = Fg0 * d_Fg
- Factor_production_6(XIII0, d_XIII) = XIII0 * d_XIII
- Factor_production_7(Pg0, d_Pg) = Pg0 * d_Pg
- Factor_production_8(Tmod0, d_Tmod) = Tmod0 * d_Tmod
- Factor_production_9(TFPI0, d_TFPI) = TFPI0 * d_TFPI
- Factor_production_10(Pk0, d_Pk) = Pk0 * d_Pk
- Factor_production_11(VK0, d_VK) = VK0 * d_VK
- Modification_for_r27(Va, Xa, c, Imax_riva, C, IC50_riva) = Va * Xa / c * (1 - Imax_riva * C / (IC50_riva + C))
- Modification_for_r32(Xa, TFPI, c, Imax_riva, C, IC50_riva) = Xa * TFPI / c * (1 - Imax_riva * C / (IC50_riva + C))

Parameters
I_max = 1; IC50 = 0.34; II0 (II(0)) = 1394.4; VII0 (VII(0)) = 10; IX0 (IX(0)) = 89.6; X0 (X(0)) = 174.3; PC0 (PC(0)) = 60; PS0 (PS(0)) = 300; VKH20 (VKH2(0)) = 0.1; d_II = 0.01; d_VII = 0.12; d_IX = 0.029
d_X = 0.018; d_PC = 0.05; d_PS = 0.0165; vitaminK_Vc = 24; d_VK2 = 0.0228; d_VKH2 = 0.228; d_VKO = 0.228; VK0 (VK(0)) = 1; VKO0 (VKO(0)) = 0.1; vitaminK_k21_Vc (vitaminK_k21/Vc) = 0.000508333; vitaminK_k12 = 0.0587; heparin_ke = 0.693
warfarin_ka = 1; warfarin_Vd = 10; warfarin_CL = 0.2; warfarin_ke = 0.02; d_XII = 0.012; d_VIII = 0.058; d_XI = 0.1; d_V = 0.043; d_Fg = 0.032; d_XIII = 0.0036; d_Pg = 0.05; d_Tmod = 0.05
d_TFPI = 20; d_Pk = 0.05; XII0 (XII(0)) = 375; VIII0 (VIII(0)) = 0.7; XI0 (XI(0)) = 30.6; V0 (V(0)) = 26.7; Fg0 (Fg(0)) = 8945.5; XIII0 (XIII(0)) = 70.3; Pg0 (Pg(0)) = 2154.3; Tmod0 (Tmod(0)) = 50; TFPI0 (TFPI(0)) = 2.5; Pk0 (Pk(0)) = 450
R1 = 0.140845; R2 = 1; c44 = 0.119718; c45 = 0.85; c46 = 0.85; d_VK = 0.2052; warfarin_daily_dose = 4; heparin_infusion = 0; heparin_bolus = 0; heparin_infusion_duration_hr (heparin_infusion_duration [hr]) = 24; ka_riva = 1; ke_riva = 0.02
riva_VD = 10; Riva_daily_dose = 20; IC50_Xa = 75; Imax_complex = 200; Imax_Xa = 1; Metabolite_26 (Initial for PC) = 60; Metabolite_33 (Initial for PS) = 300

Initial assignments
- VIII = VIII0
- IX = IX0
- XI = XI0
- VII = VII0
- X = X0
- V = V0
- II = II0
- Fg = Fg0
- XIII = XIII0
- Pg = Pg0
- PC = PC0
- Tmod = Tmod0
- TFPI = TFPI0
- PS = PS0
- VKH2 = VKH20
- XII = XII0
- ATIII_Heparin = heparin_bolus
- VK = VK0
- VKO = VKO0
- Pk = Pk0
- VK_p = VK0 * vitaminK_k12 / vitaminK_k21_Vc
- d_VKH2 = d_VK2 * VK0 / VKH20
- d_VKO = d_VK2 * VK0 / VKO0
- vitaminK_k21_Vc = 0.0122 / vitaminK_Vc
- warfarin_ke = warfarin_CL / warfarin_Vd
- c44 = c45 * R1
- c46 = c45 * R2
- Metabolite_26 = PC
- Metabolite_33 = PS

Events
- warfarin_administration: when time - 24 * floor(time / 24) = 0.1 and time < 1500, set A_warf = A_warf + warfarin_daily_dose
- riva_administration: when time - 24 * floor(time / 24) = 0.1 and time > 1500, set A_riva = A_riva + Riva_daily_dose

This is Hartmann2016 - Blood coagulation model for simulating anticoagulants (BioModels MODEL1807180004).

Organism: Homo sapiens
Publication: PMID 27647667
Annotated as: GO:0007596, GO:0030193

Mathematical model of blood coagulation. Reused Wajima2009 model with modifications to reactions 27 (formation of Va:Xa complex), 32 (Xa inhibition by TFPI) and 45 (Xa inhibition by TFPI-Heparin complex) as described in publication equations 2,3 and 4. Publication lists parameter sets to simulate Rivaroxaban, VKA and Enoxaparin (supplementary files).
Publication: Quantitative Systems Pharmacology Model to Predict the Effects of Commonly Used Anticoagulants on the Human Coagulation Network. | Hartmann S, Biliouris K, Lesko LJ, Nowak-Göttl U, Trame MN | CPT: pharmacometrics & systems pharmacology , 10/ 2016 , Volume 5 , Issue 10 , pages: 554-564 , PubMed ID: 27647667 | Center for Pharmacometrics and Systems Pharmacology, Department of Pharmaceutics, University of Florida, Orlando, Florida, USA. | Warfarin is the anticoagulant of choice for venous thromboembolism (VTE) treatment, although its suppression of the endogenous clot-dissolution complex APC:PS may ultimately lead to longer time-to-clot dissolution profiles, resulting in increased risk of re-thrombosis. This detrimental effect might not occur during VTE treatment using other anticoagulants, such as rivaroxaban or enoxaparin, given their different mechanisms of action within the coagulation network. A quantitative systems pharmacology model was developed describing the coagulation network to monitor clotting factor levels under warfarin, enoxaparin, and rivaroxaban treatment. The model allowed for estimation of all factor rate constants and production rates. Predictions of individual coagulation factor time courses under steady-state warfarin, enoxaparin, and rivaroxaban treatment reflected the suppression of protein C and protein S under warfarin compared to rivaroxaban and enoxaparin. The model may be used as a tool during clinical practice to predict effects of anticoagulants on individual clotting factor time courses and optimize antithrombotic therapy.